# Peroxisomal sarcosine oxidase (gene PIPOX, UniProt Q9P0Z9, HMDBP00122, locus 17q11.2); also called L-pipecolate oxidase, L-pipecolic acid oxidase, PSO

Organism: Homo sapiens
EC: 1.5.3.1, 1.5.3.7
Location: Peroxisome
General function: Involved in oxidoreductase activity
Specific function: Metabolizes sarcosine, L-pipecolic acid and L-proline.
Domains: DAO (PF01266)

## Reactions
reaction R00610 (experimental data)
reaction R02204 (experimental data)

## Pathways
2-aminoadipic 2-oxoadipic aciduria (SMP00719); Glutaric Aciduria Type I (SMP00186); Glycine, serine and threonine metabolism (map00260); Hyperlysinemia I, Familial (SMP00527); Hyperlysinemia II or Saccharopinuria (SMP00528); Lysine degradation (map00310); Lysine degradation (map00310); Peroxisome (map04146); Pyridoxine dependency with seizures (SMP00571); Saccharopinuria/Hyperlysinemia II (SMP00239)

## Associated metabolites
Glycine (PMID 17139284, 17016423); Sarcosine; 1-Piperideine-2-carboxylic acid; L-Pipecolic acid; FAD; Formaldehyde; Pipecolic acid; Oxygen; Water; Hydrogen peroxide; 2,3,4,5-Tetrahydro-2-pyridinecarboxylic acid

## Gene Ontology
Biological process: L-lysine catabolic process to acetyl-CoA via L-pipecolate; tetrahydrofolate metabolic process
Cellular component: peroxisome
Function: oxidoreductase activity, acting on the ch-nh group of donors; oxidoreductase activity; catalytic activity; oxidoreductase activity, acting on the ch-nh group of donors, oxygen as acceptor; sarcosine oxidase activity
Molecular function: L-pipecolate oxidase activity; sarcosine oxidase activity
Process: tetrahydrofolate metabolic process; oxidation reduction; cellular metabolic process; cellular aromatic compound metabolic process; folic acid and derivative metabolic process; metabolic process

## References
PMID 14702039, PMID 15489334, PMID 10931946, PMID 10772957, PMID 10642506